# soat1, sterol O-acyltransferase 1 (Danio rerio)

Lipid-related gene in the LIPID MAPS Proteome Database (LMP012106). Gene ID 564424. UniProt B0UYE4.

Synonyms: si:dkey-21p1.4
Similarity: Belongs to the membrane-bound acyltransferase family. Sterol o-acyltransferase subfamily.
Subcellular Location: Endoplasmic reticulum membrane ; Multi-pass membrane protein .
GO function: O-acyltransferase activity (IEA)
GO component: endoplasmic reticulum membrane (IEA); integral component of membrane (IEA)
Domains: Membrane bound O-acyl transferase, MBOAT; Sterol O-acyltransferase, ACAT/DAG/ARE types